ERK cascade ( GPCR Adenosine A2A receptor signaling pathway )
Source: INOH, through Pathway Commons. Organism: Homo sapiens.
Genes (4): MAP2K1, MAP2K2, MAPK1, MAPK3
Pathway Commons derived these pairs by rule from the database's reactions. Any PMIDs belong to those reactions, and may not test the pair. Where INOH names a whole class, such as kinases, every member is listed, tested or not.

Relations between its molecules:
- MAP2K1 changes the state of MAPK1 [PMID 1330321, 1381507, 3287375, 7559390, 7651428, 7898932 and 983 more]; MAPK3 [PMID 1330321, 1381507, 1835084, 3287375, 7535768, 7559390 and 1109 more].
- MAP2K2 changes the state of MAPK1 [PMID 1330321, 1381507, 3287375, 7559390, 7651428, 7898932 and 154 more]; MAPK3 [PMID 1330321, 1381507, 1835084, 3287375, 7535768, 7559390 and 1099 more].
- MAP2K1 controls phosphorylation of MAPK1 [PMID 1330321, 1381507, 7559390, 7651428, 7898932, 7992057 and 938 more]; MAPK3 [PMID 1330321, 1381507, 1835084, 7535768, 7559390, 7651428 and 1060 more].
- MAP2K2 controls phosphorylation of MAPK1 [PMID 1330321, 1381507, 7559390, 7651428, 7898932, 7992057 and 110 more]; MAPK3 [PMID 1330321, 1381507, 1835084, 7535768, 7559390, 7651428 and 1059 more].